# Phytanate
KEGG compound C01607
Also called: Phytanic acid; 3,7,11,15-Tetramethylhexadecanoic acid

Properties:
Formula: C20H40O2
Exact mass: 312.3028
Mol weight: 312.5304

Reactions:
ATP + Phytanate + CoA <=> AMP + Diphosphate + Phytanoyl-CoA (R03631, EC 6.2.1.24)

Classification:
Lipids > PR  Prenol lipids > PR01 Isoprenoids > PR0104 C20 isoprenoids (diterpenes) > PR010401 Acyclic diterpenoids

Cross-references:
CAS: 14721-66-5
PubChem: 4760
ChEBI: 16285 37257
LIPIDMAPS: LMPR0104010004
NIKKAJI: J14.320K
